# PLCB1
Organism: Homo sapiens
Identifier: Q9NQ66
Protein name: 1-phosphatidylinositol 4,5-bisphosphate phosphodiesterase beta-1

Regulation collected from pathway and interaction resources:
- GNAQ (Guanine nucleotide-binding protein G(q) subunit alpha) activates PLCB1 [BioGRID, CA1, Cui2007, HINT, HPRD, KEGG, KEGG-MEDICUS, Lit-BM-17, SIGNOR, Wang; PMID 11753430, 1309799, 1322796, 1846707, 8387502, 16754659, 12193606, 8245028]
- PRKCA (Protein kinase C alpha type) inhibits PLCB1 [CA1, Cui2007, HPRD, HPRD-phos, KEGG, Kinexus, NetworKIN, PhosphoPoint, PhosphoSite, REACH, SIGNOR, Wang, iPTMnet, phosphoELM; PMID 2211670, 9015864, 9307019, 11278470, 17570479, 9349568, 21338571]
- GNB2 (Guanine nucleotide-binding protein G(I)/G(S)/G(T) subunit beta-2) activates PLCB1 [CA1, Wang; PMID 1465133, 1465134, 8306983, 8387502, 9307019]
- GNA11 (Guanine nucleotide-binding protein subunit alpha-11) activates PLCB1 [CA1, Cui2007, KEGG, KEGG-MEDICUS, SIGNOR, Wang; PMID 12578375, 27515033]
- MAPK1 (Mitogen-activated protein kinase 1) activates PLCB1 [HPRD, PhosphoPoint, PhosphoSite, SIGNOR, SPIKE, iPTMnet, phosphoELM; PMID 11481231, 11287604]
- MAPK3 (Mitogen-activated protein kinase 3) activates PLCB1 [HPRD, HPRD-phos, PhosphoNetworks, PhosphoPoint, PhosphoSite, SIGNOR, SPIKE, iPTMnet, phosphoELM; PMID 11287604, 11481231]
- PRKACA (cAMP-dependent protein kinase catalytic subunit alpha) inhibits PLCB1 [CA1, Cui2007, KEGG, Wang; PMID 8657310, 9660757]
- CALM1 (Calmodulin-1) activates PLCB1 [CA1, Cui2007, Wang; PMID 12821674]
- CALM2 (Calmodulin-2) activates PLCB1 [CA1, Cui2007, Wang; PMID 12821674]
- CALM3 (Calmodulin-3) activates PLCB1 [CA1, Cui2007, Wang; PMID 12821674]
- DVL1 (Segment polarity protein dishevelled homolog DVL-1) activates PLCB1 [SIGNOR; PMID 19279717]
- DVL2 (Segment polarity protein dishevelled homolog DVL-2) activates PLCB1 [SIGNOR; PMID 19279717]
- DVL3 (Segment polarity protein dishevelled homolog DVL-3) activates PLCB1 [SIGNOR; PMID 19279717]
- GNA14 (Guanine nucleotide-binding protein subunit alpha-14) activates PLCB1 [KEGG-MEDICUS, SIGNOR, Wang; PMID 1334487]
- GNA15 (Guanine nucleotide-binding protein subunit alpha-15) activates PLCB1 [Cui2007, KEGG, KEGG-MEDICUS, SIGNOR, Wang; PMID 1334487]
- GNAS (Neuroendocrine secretory protein 55) activates PLCB1 [SIGNOR; PMID 8245028]
- GNAS (Protein ALEX) activates PLCB1 [SIGNOR; PMID 8245028]
- GNAS (Guanine nucleotide-binding protein G(s) subunit alpha isoforms short) activates PLCB1 [SIGNOR; PMID 8245028]
- GNAS (Guanine nucleotide-binding protein G(s) subunit alpha isoforms XLas) activates PLCB1 [SIGNOR; PMID 8245028]
- GNB1 (Guanine nucleotide-binding protein G(I)/G(S)/G(T) subunit beta-1) inhibits (majority of sources) or activates PLCB1 [SIGNOR, Wang; PMID 8870665]
- MAP2K1 (Dual specificity mitogen-activated protein kinase kinase 1) acts on PLCB1 [PhosphoSite; PMID 11287604]
- PRKCD (Protein kinase C delta type) acts on PLCB1 [HPRD, HPRD-phos, PhosphoPoint, PhosphoSite, iPTMnet, phosphoELM; PMID 11278470]
- TRPM7 (Transient receptor potential cation channel subfamily M member 7) acts on PLCB1 [HPRD, Lit-BM-17, PhosphoPoint; PMID 11941371]
- Signalling regulators without a cited paper, each activates PLCB1: AGT, CCL11, CCL4, CXCL12, EDN1, F2, F2R, F2RL3, FPR1, GNA12, GNA13, GNAI2, GNAI3, GNAO1, GNB4, GNG10, GNG11, GNG12, GNG13, GNG2, GNG3, GNG4, GNG5, GNG7, GNG8, GNGT2, GRK2, LPAR3, PPP1R14A, TUBB4A [Wang]; CMC1, CSF1R, GNAT3, GPRC6A, ITGAV, PRKN, SYK [KEGG]; GNAI1, GNB3, GNB5 [KEGG, Wang]; GNGT1, GRM1 [Cui2007, Wang]
- Signalling regulators without a cited paper, each acts on PLCB1: PRKCB, PRKCE [HPRD, PhosphoSite, phosphoELM]; PRKCG [HPRD, PhosphoSite, Wang, phosphoELM]
- Signalling regulators without a cited paper, each inhibits PLCB1: PRKG1 [KEGG]
- FOXP3 (Forkhead box protein P3) regulates transcription of PLCB1 [HTRIdb; PMID 20554955]
- hsa-miR-26a-5p targets the mRNA of PLCB1 [miRTarBase; PMID 36054706]
- hsa-miR-423-5p targets the mRNA of PLCB1 [miRTarBase; PMID 31934130]
- Small molecules without a cited paper, each acts on PLCB1: 60838 [CancerDrugsDB]
- Phosphorylation at Ser887 by PRKCA [HPRD, KEA, PhosphoSite, REACH, SIGNOR, phosphoELM; PMID 11278470, 17570479, 9349568, 21338571]; PRKCD [HPRD, KEA, PhosphoSite, phosphoELM; PMID 11278470]; PRKCB [HPRD, PhosphoSite, phosphoELM]; PRKCG [HPRD, PhosphoSite, phosphoELM]; PRKCE [HPRD, PhosphoSite, phosphoELM]
- Phosphorylation at Ser982 by MAPK3 [HPRD, KEA, PhosphoNetworks, PhosphoSite, SIGNOR, phosphoELM; PMID 11287604]; MAPK1 [HPRD, PhosphoSite, SIGNOR, phosphoELM; PMID 11287604]; MAP2K1 [KEA; PMID 11287604]
- Binding partners, no direction known: CALML6 [KEGG, Wang]; CAMK2A [KEGG, Wang]; ITPR1 [KEGG, Wang]; NHERF1 [BioGRID, HPRD; PMID 10980202]; PPP3CA [KEGG, Wang]; SPTBN1 [SPIKE; PMID 20936779]; TUB [Cui2007, Wang]

Intercellular roles and location: intracellular, receptor
SIGNOR pathways: Dopaminergic Synapse; GPCR_CRC; GPCR_HCC; Glutamatergic synapse; Oxytocin signaling; Thyroid Hormone Metabolism
NetPath pathways: Interleukin-2 (IL-2); Thyroid-stimulating hormone (TSH)